Peiminoside
KEGG compound C17882

## Properties
Formula: C33H55NO8
Exact mass: 593.3928
Mol weight: 593.79

## Cross-references
PubChem: 163311878
